Relations of Homo sapiens SLC17A6 in Recon X, through Pathway Commons
These relations were computed from reaction records, so a cited paper may support only one of the underlying steps.

SLC17A6 catalyses a step that follows the step catalysed by ASNS [PMID 2564390, 2886907, 8632143, 11432869, 11698620, 12151341 and 2 more]; BCAT1 [PMID 6933702, 8632143, 9165094, 11432869, 11698620, 12151341 and 3 more]; CAD [PMID 19472, 4684686, 8619816, 8632143, 11432869, 11698620 and 3 more]; CTPS2 [PMID 8632143, 10899599, 11432869, 11698620, 12151341, 12811560 and 3 more]; FTCD [PMID 7901203, 8632143, 10773664, 11432869, 11698620, 12151341 and 3 more]; GFPT1 [PMID 1460020, 8632143, 10198162, 11432869, 11698620, 11842094 and 4 more]; GFPT2 [PMID 1460020, 8632143, 10198162, 11432869, 11698620, 11842094 and 4 more]; GMPS [PMID 7706277, 8089153, 8632143, 11432869, 11698620, 12151341 and 3 more]; GOT1 [PMID 2225456, 2241899, 3346220, 6930651, 7113743, 7460273 and 9 more]; GPT [PMID 1931970, 11432869, 11863375, 12811560, 15383652]; GPT2 [PMID 11432869, 11863375, 12811560, 15383652]; HACD1 [PMID 8602861, 8661012, 10395894, 10721716, 11432869, 12811560 and 2 more]; HACD2 [PMID 8602861, 8661012, 10395894, 10721716, 11432869, 12811560 and 2 more]; HIBCH [PMID 1968061, 11432869, 12811560, 15383652]; KYAT1 [PMID 8908429, 10559215, 10756023, 11432869, 12811560, 13357462 and 3 more]; NADSYN1 [PMID 8632143, 11432869, 11698620, 12151341, 12547821, 12811560 and 1 more]; NME1 [PMID 1968061, 3511062, 11432869, 12811560, 15383652]; NME1-NME2 [PMID 1968061, 3511062, 11432869, 12811560, 15383652]; NME2 [PMID 1968061, 3511062, 11432869, 12811560, 15383652]; NME3 [PMID 1968061, 3511062, 11432869, 12811560, 15383652]; NME4 [PMID 1968061, 3511062, 11432869, 12811560, 15383652]; NME5 [PMID 1968061, 3511062, 11432869, 12811560, 15383652]; NME6 [PMID 1968061, 3511062, 11432869, 12811560, 15383652]; NME7 [PMID 1968061, 3511062, 11432869, 12811560, 15383652]; OPLAH [PMID 8632143, 9516961, 9751079, 11432869, 11698620, 12151341 and 3 more].
SLC17A6 catalyses a step that follows the step catalysed by PKLR [PMID 1968061, 3511062, 11432869, 12811560, 15383652]; PKM [PMID 1968061, 3511062, 11432869, 12811560, 15383652]; PPAT [PMID 762062, 4348202, 4726295, 8106516, 8380692, 8632143 and 7 more]; SLC1A1 [PMID 7914198, 8632143, 11242046, 11432869, 11698620, 12151341 and 5 more]; SLC1A2 [PMID 7521911, 8632143, 11242046, 11432869, 11698620, 12151341 and 6 more]; SLC1A4 [PMID 11432869, 11824937, 12811560, 14502423, 15383652]; SLC1A6 [PMID 8632143, 11242046, 11432869, 11698620, 12151341, 12811560 and 4 more]; SLC1A7 [PMID 8632143, 11242046, 11432869, 11698620, 12151341, 12811560 and 4 more]; SLC25A12 [PMID 11432869, 12811560, 14598172, 15383652]; SLC25A13 [PMID 11432869, 12811560, 14598172, 15383652]; SLC25A18 [PMID 11432869, 12811560, 14598172, 15383652]; SLC25A20 [PMID 10823827, 11432869, 12811560, 15383652]; SLC25A22 [PMID 11432869, 12811560, 14598172, 15383652].
SLC17A6 catalyses a step that precedes the step catalysed by CFAP410 [PMID 1968061, 11432869, 12811560, 15383652]; MARK1 [PMID 1968061, 11432869, 12811560, 15383652]; PFKL [PMID 1968061, 11432869, 12811560, 15383652]; PFKM [PMID 1968061, 11432869, 12811560, 15383652]; PFKP [PMID 1968061, 11432869, 12811560, 15383652]; SLC1A1 [PMID 11432869, 12811560, 14530974, 15383652]; SLC1A2 [PMID 11432869, 12811560, 14530974, 15383652]; SLC1A4 [PMID 11432869, 11824937, 12811560, 14502423, 15383652]; SLC1A6 [PMID 11432869, 12811560, 14530974, 15383652]; SLC1A7 [PMID 11432869, 12811560, 14530974, 15383652]; SLC25A20 [PMID 10823827, 11432869, 12811560, 15383652].
SLC17A6 controls transport of the chemical L-glutamate(1-) [PMID 8632143, 11432869, 11698620, 12151341, 12811560, 15383652].